Dimethyl sulfone (cpd08020) in ModelSEED biochemistry

formula C2H6O2S, charge 0, mass 94.0; SMILES CS(C)(=O)=O; InChIKey HHVIBTZHLRERCL-UHFFFAOYSA-N

Synonyms: Sulfonylbismethane; dimethyl sulphone; dimethylsulfone; methylsulfonylmethane; sulfonyldimethane; sulphonylbismethane

KEGG C11142; MetaCyc CPD-10437; ChEBI 9349

Formed in:
- H2O + NAD + DMSO <=> NADH + H+ + Dimethyl sulfone (rxn16340, EC 1.8.1.17)
- NADPH + O2 + H+ + DMSO => H2O + NADP + Dimethyl sulfone (rxn25827, EC 1.14.13.-)
- NADH + O2 + H+ + DMSO => H2O + NAD + Dimethyl sulfone (rxn54378)
Consumed in:
- O2 + FMNH2 + Dimethyl sulfone => FMN + Formaldehyde + 3 H+ + methanesulfonate (rxn25828)
- 2 O2 + 2 FMNH2 + Dimethyl sulfone => 2 H2O + 2 FMN + Formaldehyde + H+ + methanesulfonate (rxn40080)
- O2 + FMNH2 + Dimethyl sulfone => H2O + FMN + Formaldehyde + H+ + methanesulfinate (rxn45564, EC 1.14.14.35)